Pathway: dUMP biosynthesis
Organism: Francisella tularensis subsp. holarctica (strain FTNF002-00 / FTA)

Class: Pyrimidine metabolism

Sub-pathway: dUMP from dCTP (dUTP route)
Step 1 of 2: dCTP deaminase, gene dcd (FTA_1277), UniProt A7NCP9, EC 3.5.4.13
  dCTP + H2O + H(+) = dUTP + NH4(+) [RHEA:22680]
  Evidence for the pathway: by sequence model
Step 2 of 2: Deoxyuridine 5'-triphosphate nucleotidohydrolase, gene dut (FTA_0246), UniProt A7N9S0, EC 3.6.1.23
  dUTP + H2O = dUMP + diphosphate + H(+) [RHEA:10248]
  Cofactors: Mg(2+)
  Evidence for the pathway: by sequence model
